Organism: Homo sapiens
Source: DisGeNet, disease

Members (2):
1. FGFR2, POR

Category: Antley-Bixler Syndrome with Disordered Steroidogenesis